AMP biosynthesis via salvage pathway in Escherichia fergusonii (strain ATCC 35469 / DSM 13698 / CCUG 18766 / IAM 14443 / JCM 21226 / LMG 7866 / NBRC 102419 / NCTC 12128 / CDC 0568-73)

Class: Purine metabolism

Sub-pathway: AMP from ADP
Step 1 of 1: Adenylate kinase, gene adk (EFER_0523), UniProt B7LV13, EC 2.7.4.3
  AMP + ATP = 2 ADP [RHEA:12973]
  Location: Cytoplasm
  Evidence for the pathway: by sequence model

Sub-pathway: AMP from adenine
Step 1 of 1: Adenine phosphoribosyltransferase, gene apt (EFER_2548), UniProt B7LLQ1, EC 2.4.2.7
  AMP + diphosphate = 5-phospho-alpha-D-ribose 1-diphosphate + adenine [RHEA:16609]
  Location: Cytoplasm
  Function: Catalyzes a salvage reaction resulting in the formation of AMP, that is energically less costly than de novo synthesis.
  Evidence for the pathway: by sequence model
